Pentose Phosphate Pathway in Saccharomyces cerevisiae
Subsystem of OptFlux repository model iMH805_775, a genome-scale metabolic model of Saccharomyces cerevisiae. It holds 22 reactions.

1. Deoxyribokinase (432), EC 2.7.1.15
   ATP + Deoxyribose ⇌ 2-Deoxy-D-ribose 5-phosphate + ADP + H+  (cytoplasm)

2. glucose 6-phosphate dehydrogenase, endoplasmic reticulum (606)
   D-Glucose 6-phosphate + NADP+ ⇌ 6-phospho-D-glucono-1,5-lactone + H+ + NADPH  (endoplasmic reticulum)

3. phosphoglucomutase (1026), EC 5.4.2.2
   D-Glucose 1-phosphate ⇌ D-Glucose 6-phosphate  (cytoplasm)
   Evidence: PMID 8119301

4. glucose 6-phosphate dehydrogenase (605), EC 1.1.1.49
   D-Glucose 6-phosphate + NADP+ ⇌ 6-phospho-D-glucono-1,5-lactone + H+ + NADPH  (cytoplasm)
   Evidence: PMID 2269430

5. 6-phosphogluconolactonase (1024), EC 3.1.1.31
   6-phospho-D-glucono-1,5-lactone + H2O ⇌ 6-Phospho-D-gluconate + H+  (cytoplasm)
   Evidence: PMID 14454532

6. phosphogluconate dehydrogenase (683), EC 1.1.1.44
   6-Phospho-D-gluconate + NADP+ ⇌ CO2 + NADPH + D-Ribulose 5-phosphate  (cytoplasm)
   Evidence: PMID 24626

7. ribulose 5-phosphate 3-epimerase (1150), EC 5.1.3.1
   D-Ribulose 5-phosphate ⇌ D-Xylulose 5-phosphate  (cytoplasm)
   Evidence: PMID 9032985

8. transketolase (1235), EC 2.2.1.1
   alpha-D-Ribose 5-phosphate + D-Xylulose 5-phosphate ⇌ Glyceraldehyde 3-phosphate + Sedoheptulose 7-phosphate  (cytoplasm)
   Evidence: PMID 8268320

9. transaldolase (1207), EC 2.2.1.2
   Glyceraldehyde 3-phosphate + Sedoheptulose 7-phosphate ⇌ D-Erythrose 4-phosphate + D-Fructose 6-phosphate  (cytoplasm)
   Evidence: PMID 8300619

10. transketolase (1236), EC 2.2.1.1
   D-Erythrose 4-phosphate + D-Xylulose 5-phosphate ⇌ D-Fructose 6-phosphate + Glyceraldehyde 3-phosphate  (cytoplasm)

11. transaldolase (1727), EC 2.2.1.2
   Glyceraldehyde 3-phosphate + Sedoheptulose 7-phosphate ⇌ D-Erythrose 4-phosphate + D-Fructose 6-phosphate  (cytoplasm)
   Evidence: PMID 8300619

12. transketolase (1737), EC 2.2.1.1
   D-Erythrose 4-phosphate + D-Xylulose 5-phosphate ⇌ D-Fructose 6-phosphate + Glyceraldehyde 3-phosphate  (cytoplasm)

13. transketolase (1736), EC 2.2.1.1
   alpha-D-Ribose 5-phosphate + D-Xylulose 5-phosphate ⇌ Glyceraldehyde 3-phosphate + Sedoheptulose 7-phosphate  (cytoplasm)
   Evidence: PMID 8268320

14. ribose-5-phosphate isomerase (1151), EC 5.3.1.6
   alpha-D-Ribose 5-phosphate ⇌ D-Ribulose 5-phosphate  (cytoplasm)
   Evidence: PMID 9763699

15. phosphogluconate dehydrogenase (1535), EC 1.1.1.44
   6-Phospho-D-gluconate + NADP+ ⇌ CO2 + NADPH + D-Ribulose 5-phosphate  (cytoplasm)
   Evidence: PMID 24626

16. 6-phosphogluconolactonase (1652), EC 3.1.1.31
   6-phospho-D-glucono-1,5-lactone + H2O ⇌ 6-Phospho-D-gluconate + H+  (cytoplasm)
   Evidence: PMID 14454532

17. 6-phosphogluconolactonase (1653), EC 3.1.1.31
   6-phospho-D-glucono-1,5-lactone + H2O ⇌ 6-Phospho-D-gluconate + H+  (cytoplasm)
   Evidence: PMID 14454532

18. 6-phosphogluconolactonase (1654), EC 3.1.1.31
   6-phospho-D-glucono-1,5-lactone + H2O ⇌ 6-Phospho-D-gluconate + H+  (cytoplasm)
   Evidence: PMID 14454532

19. phosphoglucomutase (1657), EC 5.4.2.2
   D-Glucose 1-phosphate ⇌ D-Glucose 6-phosphate  (cytoplasm)
   Evidence: PMID 8119301

20. phosphopentomutase (1060), EC 5.4.2.2
   alpha-D-Ribose 1-phosphate ⇌ alpha-D-Ribose 5-phosphate  (cytoplasm)

21. ribokinase (1133), EC 2.7.1.15
   ATP + D-Ribose ⇌ ADP + H+ + alpha-D-Ribose 5-phosphate  (cytoplasm)
   Evidence: PMID 1964349

22. phosphopentomutase (1669), EC 5.4.2.2
   alpha-D-Ribose 1-phosphate ⇌ alpha-D-Ribose 5-phosphate  (cytoplasm)